(E)-beta-ocimene synthase
KEGG ortholog K19968
Symbol: TPS03
EC: 4.2.3.106

Functional classification:
KEGG Orthology (KO) > Not Included in Pathway or Brite > Unclassified: metabolism > Enzymes with EC numbers
Enzymes > 4. Lyases > 4.2  Carbon-oxygen lyases > 4.2.3  Acting on phosphates > 4.2.3.106  (E)-beta-ocimene synthase

Genes in model organisms:
Arabidopsis thaliana (thale cress): TPS03

Cross-references:
GO: 0034768

References:
Faldt J et al. Functional identification of AtTPS03 as (E)-beta-ocimene synthase: a monoterpene synthase catalyzing jasmonate- and wound-induced volatile formation in Arabidopsis thaliana. Planta 216:745-51 (2003) doi:10.1007/s00425-002-0924-0
